Pentose phosphate pathway in Methylococcus capsulatus (strain ATCC 33009 / NCIMB 11132 / Bath)

Class: Carbohydrate degradation

Sub-pathway: D-ribose 5-phosphate from D-ribulose 5-phosphate (non-oxidative stage)
Step 1 of 1: Ribose-5-phosphate isomerase A, gene rpiA (MCA0355), UniProt Q60BV9, EC 5.3.1.6
  aldehydo-D-ribose 5-phosphate = D-ribulose 5-phosphate [RHEA:14657]
  Function: Catalyzes the reversible conversion of ribose-5-phosphate to ribulose 5-phosphate.
  Evidence for the pathway: by sequence model

Sub-pathway: D-glyceraldehyde 3-phosphate and beta-D-fructose 6-phosphate from D-ribose 5-phosphate and D-xylulose 5-phosphate (non-oxidative stage)
Step 2 of 3: Transaldolase, gene tal (MCA3045), UniProt Q602L8, EC 2.2.1.2
  D-sedoheptulose 7-phosphate + D-glyceraldehyde 3-phosphate = D-erythrose 4-phosphate + beta-D-fructose 6-phosphate [RHEA:17053]
  Location: Cytoplasm
  Function: Transaldolase involved in the non-oxidative phase in the pentose phosphate pathway. Catalyzes the reversible conversion of sedoheptulose-7-phosphate and D-glyceraldehyde 3-phosphate into erythrose-4-phosphate and beta-D-fructose 6-phosphate. Transaldolase is important for the balance of metabolites in the pentose-phosphate pathway.
  Evidence for the pathway: by sequence model
